ALDH4A1 (Homo sapiens): relations recorded in HumanCyc
These relations were computed from reaction records, so a cited paper may support only one of the underlying steps.

ALDH4A1 catalyses a step that follows the step catalysed by OAT [PMID 454616, 2088925, 3944130, 6819292, 8621661, 9514741 and 2 more].
ALDH4A1 catalyses a step that precedes the step catalysed by ABAT [PMID 454616, 2088925, 3944130, 7721088, 8621661, 9700195 and 4 more]; EARS2 [PMID 3944130, 8621661, 9700195, 15779907, 22516612]; EPRS1 [PMID 3944130, 8621661, 22516612]; FPGS [PMID 454616, 1409616, 2088925, 3944130, 8621661, 8662720 and 4 more]; GAD1 [PMID 3944130, 8621661, 10673368, 22516612]; GAD2 [PMID 3944130, 8621661, 10673368, 22516612]; GCLC [PMID 3944130, 8621661, 9675072, 16608839, 22516612]; GCLM [PMID 3944130, 8621661, 9675072, 16608839, 22516612]; GLUL [PMID 3944130, 8551033, 8621661, 9359847, 19895308, 22516612]; GOT1 [PMID 3944130, 7460273, 8621661, 22516612, 27827456]; GOT1L1 [PMID 3944130, 8621661, 22516612]; GPT [PMID 1931970, 3944130, 8621661, 22516612]; GPT2 [PMID 3944130, 8621661, 11863375, 22516612]; NAGS [PMID 454616, 2088925, 3944130, 7126172, 8621661, 9700195 and 5 more]; PSAT1 [PMID 3944130, 8621661, 12633500, 22516612]; RIMKLA [PMID 3944130, 8621661, 22516612]; SLC17A6 [PMID 3944130, 8621661, 22516612]; SLC17A7 [PMID 3944130, 8621661, 22516612]; SLC17A8 [PMID 3944130, 8621661, 22516612]; SLC3A2 [PMID 3944130, 7358676, 8621661, 22516612]; SLC7A11 [PMID 3944130, 7358676, 8621661, 22516612].